Organism: Bradyrhizobium diazoefficiens (strain JCM 10833 / BCRC 13528 / IAM 13628 / NBRC 14792 / USDA 110)

Sub-pathway: L-methionine from L-homocysteine (MetE route)
Step 1 of 1: 5-methyltetrahydropteroyltriglutamate--homocysteine methyltransferase, gene metE (blr2068), UniProt Q9AMV8, EC 2.1.1.14
  5-methyltetrahydropteroyltri-L-glutamate + L-homocysteine = tetrahydropteroyltri-L-glutamate + L-methionine [RHEA:21196]
  Cofactors: Zn(2+)
  Function: Catalyzes the transfer of a methyl group from 5-methyltetrahydrofolate to homocysteine resulting in methionine formation.
  Evidence for the pathway: by sequence model

Sub-pathway: O-acetyl-L-homoserine from L-homoserine
Step 1 of 1: Homoserine O-acetyltransferase, gene metXA (blr1399), UniProt Q89UL7, EC 2.3.1.31
  L-homoserine + acetyl-CoA = O-acetyl-L-homoserine + CoA [RHEA:13701]
  Location: Cytoplasm
  Evidence for the pathway: by sequence model

Pathway: L-methionine biosynthesis via de novo pathway (amino-acid biosynthesis) in Bradyrhizobium diazoefficiens (strain JCM 10833 / BCRC 13528 / IAM 13628 / NBRC 14792 / USDA 110).
